An enzyme class
Reactions measured:
- ATP + 1-Phosphatidyl-D-myo-inositol 4,5-bisphosphate <-> ADP + Phosphatidylinositol-3,4,5-trisphosphate
- ATP + 1,2-Dioctanoyl-sn-glycero-3-phospho-(1D-myo-inositol-4,5-bisphosphate) <-> ADP + 1,2-Dioctanoyl-sn-glycero-3-phospho-(1D-myo-inositol-3,4,5-trisphosphate)

EC 2.7.1.153, phosphatidylinositol-4,5-bisphosphate 3-kinase (SABIO-RK enzyme)
Other names: ATP:1-phosphatidyl-1D-myo-inositol-4,5-bisphosphate 3-phosphotransferase; type I phosphoinositide 3-kinase
Class: Transferases > Transferring phosphorous-containing groups > Phosphotransferases with an alcohol group as acceptor